MNXR137363: Transport of 3-isopropylmalate, mitochondrial

Reaction: (2R,3S)-3-isopropylmalate (MNXM741109) [side 1] = (2R,3S)-3-isopropylmalate (MNXM741109) [side 2]
Mass and charge balanced. Transport between compartments.

The same reaction in each source database:
- ModelSEED rxn13112 (Transport of 3-isopropylmalate, mitochondrial; Transport of 3-isopropylmalate; U118): 3-Isopropylmalate [outside] = 3-Isopropylmalate [inside]
